representative whole plasma arachidonate-derived icosanoids I

Organisms with evidence: Homo sapiens, Xanthomonas campestris pv. campestris, Saccharomyces cerevisiae, Carthamus tinctorius
Source: MetaCyc
The source copy stores no step order; order and directions below are inferred from shared metabolites.

Identifier: PWY-8410
Pathway class: Icosanoid Metabolism
Expected taxonomic range: Mammalia

Reactions in order:
1. a 1-acyl-2-arachidonoyl-phosphatidylcholine + H2O => a 1-acyl-sn-glycero-3-phosphocholine + arachidonate + H+ (EC 3.1.1.4; RXN-23558)
   enzyme: phospholipase A2 (phospholipase A/N-acyltransferase 3), gene not recorded
2. arachidonate + oxygen => (12S)-HPETE (EC 1.13.11.31; ARACHIDONATE-12-LIPOXYGENASE-RXN)
   enzyme: arachidonate 12-lipoxygenase [Homo sapiens], encoded by ALOX12 (P18054)
3. (12S)-HPETE + 2 glutathione => (12S)-hydroxyarachidonate + H2O + glutathione disulfide (EC 1.11.1.12; RXN-20569)
   enzyme: phospholipid-hydroperoxide glutathione peroxidase GPX4, gene not recorded
4. (12S)-hydroxyarachidonate + NADP+ => 12-KETE + NADPH + H+ (EC 1.1.1.-; RXN-23432)
   no enzyme is linked to this step in the database
5. arachidonate + oxygen => (5S)-HPETE (EC 1.13.11.34; ARACHIDONATE-5-LIPOXYGENASE-RXN)
   enzyme: arachidonate 5-lipoxygenase [Homo sapiens], encoded by ALOX5 (P09917)
   follows step 1
6. (5S)-HPETE + 2 glutathione => (5S)-hydroxyarachidonate + H2O + glutathione disulfide (EC 1.11.1.12; RXN-20570)
   enzyme: phospholipid-hydroperoxide glutathione peroxidase GPX4, gene not recorded
7. (5S)-hydroxyarachidonate + NADP+ => 5-oxo-ETE + NADPH + H+ (EC 1.1.1.M76; RXN-22994)
   no enzyme is linked to this step in the database
8. arachidonate + oxygen => (15S)-HPETE (EC 1.13.11.33; ARACHIDONATE-15-LIPOXYGENASE-RXN)
   enzyme: 15S-HETE synthase [Homo sapiens], encoded by ALOX15 (P16050); located in plasma membrane (sensu Animalia)
   follows step 1
9. (15S)-HPETE + 2 glutathione => (15S)-hydroxyarachidonate + H2O + glutathione disulfide (EC 1.11.1.12; RXN66-490)
   enzyme: phospholipid-hydroperoxide glutathione peroxidase GPX4, gene not recorded
10. NAD(P)+ + (15S)-hydroxyarachidonate <=> NAD(P)H + 15-KETE + H+ (EC 1.1.1.232; 1.1.1.232-RXN)
   enzyme: 15-hydroxylated arachidonate dehydrogenase, gene not recorded
11. oxygen + arachidonate => (8S)-HPETE (EC 1.13.11.40; ARACHIDONATE-8-LIPOXYGENASE-RXN)
   no enzyme is linked to this step in the database
   follows step 1
12. (8S)-HPETE + 2 glutathione => 8(S)-HETE + H2O + glutathione disulfide (EC 1.11.1.12; RXN-23433)
   no enzyme is linked to this step in the database
13. an acyl-CoA + a 1-acyl-sn-glycero-3-phosphocholine <=> a phosphatidylcholine + coenzyme A (EC 2.3.1.23; 2.3.1.23-RXN)
   enzyme: lysophosphatidylcholine acyltransferase [Xanthomonas campestris], encoded by Xc_0188 (A0A0H2X454), Xc_0238 (A0A0H2X4B4); located in inner membrane (sensu Gram-negative Bacteria)
   enzyme: 1-acylglycerophosphocholine O-acyltransferase [Homo sapiens], encoded by LPCAT4 (Q643R3); located in endoplasmic reticulum lumen
   enzyme: TAfaZzin [Saccharomyces cerevisiae], encoded by TAZ1 (YPR140W)
   enzyme: acyl-CoA:lysophosphatidylcholine acyltransferase [Carthamus tinctorius], encoded by LPCAT (W0C960)
   follows step 1

Genes (8): ALOX12, ALOX5, ALOX15, Xc_0188, LPCAT4, TAZ1, Xc_0238, LPCAT
